Metabolic engineering of Corynebacterium glutamicum for producing branched chain amino acids
Metabolic engineering of Corynebacterium glutamicum for producing branched chain amino acids. Shengzhu Yu, et al. Microb Cell Fact. 2021;20:230. PMC8709942, F1

Biosynthetic pathway and regulations of BCAAs in C. glutamicum. The green areas represent l-valine metabolic pathway, the pink areas represent l-leucine metabolic pathway, the blue areas represent l-isoleucine metabolic pathway, the yellow areas represent central metabolic pathway and l-threonine metabolic pathway, the orange areas represent pantothenate metabolic pathway. The terminating symbol of dotted lines indicate transcription attenuation, the terminating symbol of solid lines indicate feedback inhibition, and the double-line arrow indicates Lrp activation. PEPCx: PEP carboxylase; PEPCk: PEP carboxykinase; PC: pyruvate carboxylase; ATs: aminotransferase; PDH: pyruvate dehydrogenase; GltA: citrate synthase; AST: Aspartate aminotransferase; AK: aspartate kinase; ASD: semialdehyde dehydrogenase; HD: homoserine dehydrogenase; HK: homoserine kinase; TS: threonine synthase; TD: threonine dehydratase; AHAS: acetohydroxy acid synthase; AHAIR: acetohydroxy acid isomerase; DHAD: hydroxy acid dehydratase; TA: branched-chain amino acid aminotransferase; IPMS: isopropyl malate synthase; IPMI: α-isopropylmalate isomerase; IPMD: α-isopropylmalate dehydrogenase; Lrp: leucine-responsive protein; KPHMT: ketopantoate hydroxymethyltransferase; PS: pantothenate synthetase; PANK: pantothenate kinase; PPAT: phosphopantetheine adenylyltransferase; DCAK: dephospho-CoA kinase
